SOT12, sulphotransferase 12 (Arabidopsis thaliana)
==================================================

Lipid-related gene in the LIPID MAPS Proteome Database (LMP010091). Gene ID 814903. UniProt P52839.

Synonyms: ARABIDOPSIS THALIANA SULFOTRANSFERASE 1; AtSOT1; AtSOT12; ATST1; RAR047; SOT1; SOT12; ST; ST1; SULFOTRANSFERASE; SULFOTRANSFERASE 1; SULFURTRANSFERASE; sulphotransferase 1; sulphotransferase 12
Alternate names: sulphotransferase 12
EC Number: 2.8.2.-
Summary: Encodes a brassinosteroid sulfotransferase. In vitro experiements show that this enzyme has a preference for 24-epibrassinosteroids, particularly 24-epicathasterone, but does not act on castasterone and brassinolide. It is differentially expressed during development, being more abundant in young seedlings and actively growing cell cultures. Expression is induced in response to salicylic acid and methyl jasmonate and bacterial pathogens.
Biophysicochemical Properties: Kinetic parameters: KM=6.9 uM for 24-epicathasterone {ECO:0000269 PubMed:17039368, ECO:0000269 PubMed:20374532}; KM=1.9 uM for 6-deoxo-24-epicathasterone {ECO:0000269 PubMed:17039368, ECO:0000269 PubMed:20374532}; KM=3.0 uM for 17-beta-estradiol {ECO:0000269 PubMed:17039368, ECO:0000269 PubMed:20374532}; KM=1.1 uM for dehydroepiandrosterone {ECO:0000269 PubMed:17039368, ECO:0000269 PubMed:20374532}; KM=13 uM for pregnenolone {ECO:0000269 PubMed:17039368, ECO:0000269 PubMed:20374532}; KM=0.44 mM for salicylic acid {ECO:0000269 PubMed:17039368, ECO:0000269 PubMed:20374532}; KM=3 uM for 3'-phospho-5'-adenylyl sulfate {ECO:0000269 PubMed:17039368, ECO:0000269 PubMed:20374532}; Vmax=57 pmol/sec/mg enzyme with 24-epicathasterone as substrate {ECO:0000269 PubMed:17039368, ECO:0000269 PubMed:20374532}; Vmax=4.4 pmol/sec/mg enzyme with 24-epicathasterone as substrate {ECO:0000269 PubMed:17039368, ECO:0000269 PubMed:20374532}; Vmax=1.6 pmol/sec/mg enzyme with 17-beta-estradiol as substrate {ECO:0000269 PubMed:17039368, ECO:0000269 PubMed:20374532}; Vmax=1.3 pmol/sec/mg enzyme with dehydroepiandrosterone as substrate {ECO:0000269 PubMed:17039368, ECO:0000269 PubMed:20374532}; Vmax=5.9 pmol/sec/mg enzyme with pregnenolone as substrate {ECO:0000269 PubMed:17039368, ECO:0000269 PubMed:20374532}; Vmax=2.67 pmol/sec/mg enzyme with salicylic acid as substrate {ECO:0000269 PubMed:17039368, ECO:0000269 PubMed:20374532};
Disruption Phenotype: Hypersensitivity to NaCl and ABA in seed germination, and to salicylic acid (SA) in seedling growth. {ECO:0000269 PubMed:20374532}.
Function: Sulfotransferase that utilizes 3'-phospho-5'-adenylyl sulfate (PAPS) as sulfonate donor to catalyze the stereospecific sulfate conjugation of 24-epibrassinosteroids. Preferred substrates are 24-epicathasterone and 6-deoxo-24-epicathasterone. Low activity with 22-deoxy-24-epiteasterone. No activity with 24- epimers catasterone and brassinolide. Sulfonates salicylic acid. May be involved in detoxification. Enhances plant response to pathogen infection and contributes to long distance signaling in systemic acquired resistance (SAR). {ECO:0000269 PubMed:17039368, ECO:0000269 PubMed:20374532}.
Induction: Up-regulated by pathogens, methyljasmonate, salicylic acid, salt, osmotic stress, cold, auxin, cytokinin and abscisic acid treatments. Not induced by desiccation and ethylene treatment. {ECO:0000269 PubMed:20374532, ECO:0000269 PubMed:8639757, ECO:0000269 PubMed:9212075}.
Similarity: Belongs to the sulfotransferase 1 family. {ECO:0000305}.
Subcellular Location: Cytoplasm {ECO:0000250}.
Subunit: Dimer. {ECO:0000305 PubMed:19173308}.
Tissue Specificity: Expressed in the aerial parts of seedlings, in roots, leaves and flowers. Not detected in stems and siliques. {ECO:0000269 PubMed:20374532, ECO:0000269 PubMed:8639757, ECO:0000269 PubMed:9212075}.
Reactome pathways: Biological oxidations; Cytosolic sulfonation of small molecules; Metabolism; Phase II conjugation
GO function: brassinosteroid sulfotransferase activity (IDA); flavonoid sulfotransferase activity (IDA); sulfotransferase activity (IDA)
GO process: brassinosteroid metabolic process (IDA); defense response (IMP); response to salicylic acid (IMP); response to salt stress (IEP)
GO component: Golgi apparatus (IDA)
Domains: P-loop containing nucleoside triphosphate hydrolase; Sulfotransferase domain